MNXR184219: limulus clotting enzyme

Reaction: 2 Peptides-holder + coagulin = coagulogen + 2 H2O
Not balanced or not checked.
Compounds:
- Peptides-holder (MNXM1091371; seedM:cpd36163), C2H3NO2*2, charge 0, SMILES [*][NH2+][C@@H]([*])C(=O)[O-]
- coagulin (MNXM16771; metacycM:Coagulin)
- coagulogen (MNXM16772; metacycM:coagulogen)
- H2O (WATER; mnx:WATER), H2O, charge 0, SMILES [H]O[H]
EC numbers: 3.4.21.86 (limulus clotting enzyme)

The same reaction in each source database:
- ModelSEED rxn41729: 2 H2O + coagulogen = Coagulin + 2 Peptides-holder
